Chronic cytotoxicity leading to hepatocellular adenomas and carcinomas
Homo sapiens pathway, WikiPathways WP5668
Classified as: liver disease pathway; hepatocyte

Molecular Adverse Outcome Pathway for AOP 118, "Chronic cytotoxicity leading to hepatocellular adenomas and carcinomas (in mouse and rat)". Key Event nodes and the relationships between them are from AOP-Wiki RDF 97191db (2026-08-01); the green pathway nodes are the molecular pathways mapped to each Key Event and approved in the molAOP Builder (snapshot 2026-08-13). The source AOP was developed in a non-human species; the mapped molecular pathways are human.

How the pathway is wired (the order is not curated; it follows the arrows of the diagram):
1. KE786: Increase, Cytotoxicity (hepatocytes) leads to KE787: Increase, Regenerative cell proliferation (hepatocytes)
2. KE787: Increase, Regenerative cell proliferation (hepatocytes) -- [Cell cycle]
3. KE787: Increase, Regenerative cell proliferation (hepatocytes) -- [Hepatocyte growth factor receptor signaling]
4. KE787: Increase, Regenerative cell proliferation (hepatocytes) leads to KE774: Increase, Preneoplastic foci (hepatocytes)
5. KE774: Increase, Preneoplastic foci (hepatocytes) -- [Hallmark of cancer: sustaining proliferative signaling]
6. KE774: Increase, Preneoplastic foci (hepatocytes) leads to KE719: Increase, hepatocellular adenomas and carcinomas
7. KE719: Increase, hepatocellular adenomas and carcinomas -- [Hepatitis C and hepatocellular carcinoma]
8. KE719: Increase, hepatocellular adenomas and carcinomas -- [ncRNAs in Wnt signaling in hepatocellular carcinoma]

Linked pathways: Hepatitis C and hepatocellular carcinoma; Hepatocyte growth factor receptor signaling; Hallmark of cancer: sustaining proliferative signaling; Cell cycle; ncRNAs in Wnt signaling in hepatocellular carcinoma
Notes on components:
- [Hepatitis C and hepatocellular carcinoma]: molAOP Builder mapping: medium confidence, undefined connection; assessment relationship=unclear, basis=likely, specificity=includes, coverage=minor; approved 2026-07-29T16:49:20.104869
- [Hepatocyte growth factor receptor signaling]: molAOP Builder mapping: high confidence, other connection; assessment relationship=bidirectional, basis=known, specificity=includes, coverage=keysteps; approved 2026-07-29T16:48:57.515116
- [Hallmark of cancer: sustaining proliferative signaling]: molAOP Builder mapping: medium confidence, other connection; assessment relationship=bidirectional, basis=possible, specificity=includes, coverage=minor; approved 2026-07-29T16:49:09.153652
- [Cell cycle]: molAOP Builder mapping: medium confidence, causative connection; assessment relationship=causative, basis=possible, specificity=includes, coverage=keysteps; approved 2026-07-29T16:49:00.565018
- [ncRNAs in Wnt signaling in hepatocellular carcinoma]: molAOP Builder mapping: medium confidence, causative connection; assessment relationship=causative, basis=likely, specificity=includes, coverage=minor; approved 2026-07-29T16:49:16.832404
References:
- Martens M et al. (2022) Providing Adverse Outcome Pathways from the AOP-Wiki in a Semantic Web Format to Increase Usability and Accessibility of the Content Appl In Vitro Toxicol. PMID 35388368
- Martens M et al. (2018) Introducing WikiPathways as a Data-Source to Support Adverse Outcome Pathways for Regulatory Risk Assessment of Chemicals and Nanomaterials Front Genet. PMID 30622555